Automatic matches of the figure's words to Homo sapiens gene names (unchecked): IL16, CCL20, S100A8

Caption: Host mucosal responses to C. albicans. Both vaginal and oral epithelial cells respond to C. albicans in a biphasic way. During colonisation, C. albicans only induces a mild response through MAPK signalling, and this does not result in cytokine release. However, a high burden of C. albicans coupled with hyphal growth and candidalysin release activates the second stage of the biphasic MAPK pathway, which involves activation of transcription factor c-Fos and MAPK phosphatase (MKP1), both depicted in red in this figure. MEK1/2 activates ERK1/2, which is the predominant regulator of MKP1. The activation of c-Fos, however, is predominantly regulated by p38. The ensuing cytokine profiles are distinct between the different sites as indicated in the boxes. This leads to immune cell recruitment to the mucosa. While this leads to the effective phagocytosis of Candida yeast and NET release to contain and kill hyphae in oral candidiasis, neutrophil recruitment causes the aggravation of disease in vulvovaginal candidiasis (VVC). In VVC, neutrophil phagocytosis is impaired, and this is partly due to reduced complement binding to Candida. This culminates in increased cytokine release, causing heightened nonprotective inflammation. In contrast to in VVC, innate lymphoid cells, γδ cells and natural killer cells play a vital role in Candida control by producing IL-17, known to potentiate the proinflammatory response of epithelial cells.
Paper: Immune Sensing of Candida albicans. Ebrima Bojang, et al. J Fungi (Basel). 2021 Feb;7(2):119. PMC7914548, F2
Pathway figure: Host mucosal responses to C
